Data on one enzyme class from the literature (BRENDA) (part 7 of 31)

Natural substrates and products (continued):
- ATP + [fibroblast growth factor receptor FGFR2]-L-tyrosine -> ADP + [fibroblast growth factor receptor FGFR2]-L-tyrosine phosphate (activation by non-receptor tyrosine kinase Pyk2, interaction via the FGFR juxtamembrane and the Pyk2 kinase domain, activation is antagonized by tyrosine phosphatase Shp2); Homo sapiens [Meyer 2004]
- ATP + [fibroblast growth factor receptor FGFR3]-L-tyrosine -> ADP + [fibroblast growth factor receptor FGFR3]-L-tyrosine phosphate (activation by non-receptor tyrosine kinase Pyk2, interaction via the FGFR juxtamembrane and the Pyk2 kinase domain, activation is antagonized by tyrosine phosphatase Shp2); Homo sapiens [Meyer 2004]
- ATP + [kinase Btk29]-L-tyrosine -> ADP + [kinase Btk29]-L-tyrosine phosphate; Drosophila melanogaster [Tsarouhas 2014]
- ATP + [P-110]-L-tyrosine -> ADP + [P-110]-L-tyrosine phosphate; Homo sapiens [Piccardoni 2004]
- ATP + [p110 catalytic subunit of PI 3-kinase]-L-tyrosine -> ADP + [p110 catalytic subunit of PI 3-kinase]-L-tyrosine phosphate; Homo sapiens [Toubiana 2015]
- ATP + [p21Cip1]-L-tyrosine -> ADP + [p21Cip1]-L-tyrosine phosphate; Homo sapiens [Huang 2015]
- ATP + [p27Kip1]-L-tyrosine -> ADP + [p27Kip1]-L-tyrosine phosphate; Homo sapiens [Huang 2015]
- ATP + [p57Kip2]-L-tyrosine -> ADP + [p57Kip2]-L-tyrosine phosphate; Homo sapiens [Huang 2015]
- ATP + [parkin]-Tyr143 -> ADP + [parkin]-phospho-Tyr143 (product: nonreceptor tyrosine kinase c-Abl phosphorylates tyrosine 143 of parkin, which encodes a ubiquitin E3 ligase, related to autosomal recessive Parkinson disease. Phosphorylation inhibits parkin's ubiquitin E3 ligase activity and protective function); Homo sapiens [Ko 2010]
- ATP + [protein kinase C zeta]-L-tyrosine -> ADP + [protein kinase C zeta]-L-tyrosine phosphate (product: Src kinase plays an important role in angiotensin II-elicited protein kinase C zeta activation and the subsequent downstream signaling including ERK1/2 activation and vascular smooth muscle cell proliferation); Rattus norvegicus [Li 2010b]
- ATP + [protein]-L-tyrosine -> ADP + [protein]-L-tyrosine phosphate; Homo sapiens, Mus musculus, Mammalia, Escherichia coli, Rattus norvegicus, Bos taurus [Lopez-Herrera 2007, Yu 2008, Li 2008, Jeulin 2008, Li 2009, Murayama 2008, Xiong 2008, Sirvent 2008, Radi 2008, Bardelle 2008, Wang 2008, Farmer 2008, Palmer 2008, Huang 2008, Yin 2008, Aubele 2008, Sun 2008, Shinohara 2008, Perez de Diego 2008, Lee 2008a, Ikeda 2008, Tsuda 2008, Lee 2009a, Lee 2008b, Lee 2008c]
- ATP + [protein]-L-tyrosine -> ADP + [protein]-L-tyrosine phosphate; further papers [Shimizu 2008, Williams 2009, Agrawal 2008, Alvarez 2008, Semaan 2008, Anand 2008, Jongstra-Bilen 2008, Lin 2008a, Shani 2009, Amanchy 2008, Jelacic 2008, MacPartlin 2008, Gianni 2008, Chaturvedi 2008, Parsa 2008, Bordeleau 2008, Tsuruno 2008, Lin 2008b, Sandilands 2008]
- ATP + [ring canal protein]-L-tyrosine -> ADP + [ring canal protein]-L-tyrosine phosphate; Drosophila melanogaster [Tsarouhas 2014]
- ATP + [Src-family protein tyrosine kinase]-L-tyrosine -> ADP + [Src-family protein tyrosine kinase]-L-tyrosine phosphate (i.e. SFK, substrate of protein tyrosine kinases Csk and Chk, phosphorylation at the regulatory tyrosine leading to inhibition of the SFK); Homo sapiens [Chong 2005]
- ATP + [Stat5B]-L-tyrosine -> ADP + [Stat5B]-L-tyrosine phosphate (activation by non-receptor tyrosine kinase Pyk2); Homo sapiens [Meyer 2004]
- ATP + [transmembrane adaptor protein LAT]-L-tyrosine -> ADP + [transmembrane adaptor protein LAT]-L-tyrosine phosphate (substrate of ZAP-70); Homo sapiens [Brdicka 2005]
- ATP + [ZAP-70]-L-tyrosine -> ADP + [ZAP-70]-L-tyrosine phosphate (substrate of Lck, Fyn, and c-Abl, leads to ZAP-70 activation, mechanism); Homo sapiens [Brdicka 2005]
- ATP + a [homeodomain-interacting protein kinase 2]-L-tyrosine -> ADP + a [homeodomain-interacting protein kinase 2]-L-tyrosine phosphate; Homo sapiens [Reuven 2015]
- ATP + a [protein]-L-tyrosine -> ADP + a [protein]-L-tyrosine phosphate; Gallus gallus, Homo sapiens, Rous sarcoma virus, Oncorhynchus mykiss, Mus musculus, Rattus norvegicus [Roskoski 2004, Nore 2003, Lin 2005b, Burlando 2003, Hollosy 2004, Jedidi 2009, Pesu 2008, Ghoreschi 2009, Lee 2009b, Walz 2008, Lipka 2008, Yamaoka 2009, Barua 2009, Wilks 2008, Vainchenker 2008, Constantinescu 2008, Hari 2013, Baldwin 2014, Ge 2015, Lin 2013, Montresor 2013, Mizuguchi 2015, Nuendel 2013, De Lucca 2016, Francis 2015]
- ATP + a [protein]-L-tyrosine -> ADP + a [protein]-L-tyrosine phosphate; further papers [Zhang 2014]
- ATP + a [protein]-L-tyrosine -> ADP + a [protein]-L-tyrosine phosphate (activation of Syk is responsible for K-Cl cotransport in SS cells by relieving Src-mediated inhibition of the transporter); Homo sapiens [Merciris 2003]
- ATP + a protein -> ADP + a phosphoprotein; eukaryota, Saccharomyces cerevisiae [MacKintosh 1994, Hunter 1995, Adams Joseph 2003, Adams 2001, Zhu 2000]
- ATP + a protein -> ADP + a phosphoprotein (ILK is a receptor-proximal protein kinase regulating integrin-mediated signal transduction); Homo sapiens [Hannigan 1996]
- ATP + a protein -> ADP + a phosphoprotein (ILK is involved in agonist stimulated, Pi(3)K-dependent, PKB/AKT activation. ILK is thus a receptor-proximal effector for the Pi(3)K-dependent, extracellular matrix and growth factor mediated, activation of PKB/AKT, and inhibition of GSK-3); Homo sapiens [Delcommenne 1998]
- ATP + a protein -> ADP + a phosphoprotein (NF-kappaB-activating and cell death-inducing kinase); Homo sapiens [McCarthy 1998]
- ATP + a protein -> ADP + a phosphoprotein (TESK1 has a specific function in spermatogenesis); Homo sapiens, Rattus norvegicus [Toshima 1995]
- ATP + a protein -> ADP + a phosphoprotein (apoptosis-inducing kinase); Homo sapiens [Sun 1999]
- ATP + a protein -> ADP + a phosphoprotein (enzyme contributes to signal transduction); Arabidopsis thaliana [Hirayama 1992]
- ATP + a protein -> ADP + a phosphoprotein (enzyme functions as an intermediary in TNFalpha-induced apoptosis); Homo sapiens [Yu 1999]
- ATP + a protein -> ADP + a phosphoprotein (enzyme is required in early larval development); Drosophila melanogaster [Nishida 1988]
- ATP + a protein -> ADP + a phosphoprotein (enzyme is upregulated in HT-144 melanoma cells following TGF-beta1 stimulation); Homo sapiens [Janji 2000]
- ATP + a protein -> ADP + a phosphoprotein (enzyme plays a critical role in cell growth and development); Homo sapiens [Lee 1994b]
- ATP + a protein -> ADP + a phosphoprotein (enzyme plays an important role in spermatogenesis); Homo sapiens [Rosok 1999]
- ATP + a protein -> ADP + a phosphoprotein (it is likely that LIMK is involved in developmental or oncogenic processes through interactions with these LIM-containing proteins); Gallus gallus [Ohashi 1994]
- ATP + a protein -> ADP + a phosphoprotein (proximal mediators of IL-1 signaling); Homo sapiens [Muzio 1997]
- ATP + a protein -> ADP + a phosphoprotein (role for this kinase in spermatogenesis); Mus musculus [Toshima 1998]
- ATP + a protein -> ADP + a phosphoprotein (the enzyme controls shoot and floral meristem size); Arabidopsis thaliana [Clark 1997]
- ATP + a protein -> ADP + a phosphoprotein (the enzyme induces formation of actin stress fibers and focal adhesions); Rattus norvegicus, Homo sapiens [Toshima 2001]
- ATP + a protein -> ADP + a phosphoprotein (the enzyme is a downstream effector of activated Ras. Interaction with Ras leads to Raf-1 activation and results in transduction of cell growth and differentiation signals); Homo sapiens [Mott 1996]
- ATP + Abl -> ADP + phospho-L-tyrosinyl-Abl (Abl is an important substrate for Src signalling in normal cells); Homo sapiens [Sirvent 2007]
- ATP + Abl -> ADP + phospho-L-tyrosinyl-Abl (Abl is an important substrate for Src signalling in normal cells, Abl is also required for Src-induced transformation of mouse fibroblasts, overview); Mus musculus [Sirvent 2007]
- ATP + Akt tyrosine kinase -> ADP + phosphotyrosinyl-Akt (tyrosine kinase Akt is phosphorylated by PYK2 for activation of the Akt signaling pathway, overview); Mus musculus [Matsui 2007]
- ATP + Bad protein -> ADP + phosphotyrosinyl Bad protein (substrate of Akt); Mus musculus, Homo sapiens [Gururajan 2007]
- ATP + beta-catenin -> ADP + phospho-tyrosinyl-beta-catenin; Mus musculus, Homo sapiens, Rattus norvegicus [Okutani 2006]
- ATP + Cas protein -> ADP + phospho-tyrosinyl-Cas protein; Mus musculus, Homo sapiens, Rattus norvegicus [Okutani 2006]
- ATP + cdc2 -> ADP + phosphorylated cdc2 (the Cdc2-inhibitory kinase is required for preventing premature activation of the mitotic program. Maternally provided Dwee1 is sufficient for regulating Cdc2 during embryogenesis); Drosophila melanogaster [Campbell 1995]
- ATP + cortactin -> ADP + phospho-tyrosinyl-cortactin; Mus musculus, Homo sapiens, Rattus norvegicus [Okutani 2006]
- ATP + cyclin-associated cyclin-dependent kinase -> ADP + phosphorylated cyclin-associated cyclin-dependent kinase (Wee1 negatively regulates cyclin-dependent kinases by phosphorylation on Y15); Homo sapiens [Watanabe 1995]
- ATP + epidermal growth factor receptor -> ADP + phospho-L-tyrosinyl-epidermal growth factor receptor (the activated Abl tyrosine kinase negaively regulates endocytosis of the epidermal growth factor, e.g. in NR6 cells, overview, Abl allows the ligand-activated EGFR to escape Cbl-dependent down-regulation by inhibiting the accumulation of Cbl at the plasma membrane in response to epidermal growth factor stimulation and disrupting the formation of the EGFR-Cbl complex without affecting Cbl protein stability); Homo sapiens [Tanos 2006]
- ATP + ezrin -> ADP + phospho-tyrosinyl-ezrin; Mus musculus, Homo sapiens, Rattus norvegicus [Okutani 2006]
- ATP + FAK -> ADP + phospho-tyrosinyl-FAK; Mus musculus, Homo sapiens, Rattus norvegicus [Okutani 2006]
- ATP + glycogen synthase kinase 3beta -> ADP + phosphotyrosinyl glycogen synthase kinase 3beta (substrate of Akt); Mus musculus, Homo sapiens [Gururajan 2007]
- ATP + IkappaBalpha-L-tyrosine -> ADP + IkappaBalpha-L-tyrosine phosphate (p56lck regulates cell motility and nuclear factor kappaB-mediated secretion of urokinase type plasminogen activator through tyrosine phosphorylation of IkappaBalpha following hypoxia/reoxygenation, molecular mechanism, physiological role); Homo sapiens [Mahabeleshwar 2003a]
- ATP + NaV1.2 channel -> ADP + phospho-L-tyrosinyl-NaV1.2 channel (Y66 and Y1893, which are in consensus sequences appropriate for binding to the Fyn SH2 domain after phosphorylation, are both required for optimal binding and regulation by Fyn. Y730, which is located near the SH3-binding motif in LI-II, and Y1497 and Y1498 in the inactivation gate in LIII-IV, are also required for optimal regulation, but phosphorylation of these sites likely promotes fast inactivation); Homo sapiens [Beacham 2007]
- ATP + p120 protein -> ADP + phospho-tyrosinyl-p120 protein; Mus musculus, Homo sapiens, Rattus norvegicus [Okutani 2006]
- ATP + p190 GTPase -> ADP + phospho-tyrosinyl-p190 GTPase; Mus musculus, Homo sapiens, Rattus norvegicus [Okutani 2006]

Enzyme: EC 2.7.10.2: non-specific protein-tyrosine kinase.

References:
[MacKintosh 1994] MacKintosh, C.; MacKintosh, R.W. Inhibitors of protein kinases and phosphatases (1994), Trends Biochem. Sci., 19, 444-448.
[Hunter 1995] Hunter, T. Protein kinases and phosphatases: the yin and yang of protein phosphorylation and signaling (1995), Cell, 80, 225-236.
[Adams Joseph 2003] Adams Joseph, A. Activation loop phosphorylation and catalysis in protein kinases: is there functional evidence for the autoinhibitor model? (2003), Biochemistry, 42, 601-607.
[Adams 2001] Adams, J.A. Kinetic and catalytic mechanisms of protein kinases (2001), Chem. Rev., 101, 2271-2290.
[Delcommenne 1998] Delcommenne, M.; Tan, C.; Gray, V.; Rue, L.; Woodgett, J.; Dedhar, S. Phosphoinositide-3-OH kinase-dependent regulation of glycogen synthase kinase 3 and protein kinase B/AKT by the integrin-linked kinase (1998), Proc. Natl. Acad. Sci. USA, 95, 11211-11216.
[Janji 2000] Janji, B.; Melchior, C.; Vallar, L.; Kieffer, N. Cloning of an isoform of integrin-linked kinase (ILK) that is upregulated in HT-144 melanoma cells following TGF-beta1 stimulation (2000), Oncogene, 19, 3069-3077.
[Hannigan 1996] Hannigan, G.E.; Leung-Hagesteijn, C.; Fitz-Gibbon, L.; Coppolino, M.G.; Radeva, G.; Filmus, J.; Bell, J.C.; Dedhar, S. Regulation of cell adhesion and anchorage-dependent growth by a new beta 1-integrin-linked protein kinase (1996), Nature, 379, 91-96.
[Muzio 1997] Muzio, M.; Ni, J.; Feng, P.; Dixit, V.M. IRAK (Pelle) family member IRAK-2 and MyD88 as proximal mediators of IL-1 signaling (1997), Science, 278, 1612-1615.
[Toshima 1998] Toshima, J.; Nakagawara, K.; Mori, M.; Noda, T.; Mizuno, K. Structural organization and chromosomal localization of the mouse tesk1 (testis-specific protein kinase 1) gene (1998), Gene, 206, 237-245.
[Hirayama 1992] Hirayama, T.; Oka, A. Novel protein kinase of Arabidopsis thaliana (APK1) that phosphorylates tyrosine, serine and threonine (1992), Plant Mol. Biol., 20, 653-662.
[Ohashi 1994] Ohashi, K.; Toshima, J.; Tajinda, K.; Nakamura, T.; Mizuno, K. Molecular cloning of a chicken lung cDNA encoding a novel protein kinase with N-terminal two LIM/double zinc finger motifs (1994), J. Biochem., 116, 636-642.
[Toshima 1995] Toshima, J.; Ohashi, K.; Okano, I.; Nunoue, K.; Kishioka, M.; Kuma, K.; Miyata, T.; Hirai, M.; Baba, T.; Mizuno, K. Identification and characterization of a novel protein kinase, TESK1, specifically expressed in testicular germ cells (1995), J. Biol. Chem., 270, 31331-31337.
[Toshima 2001] Toshima, J.; Toshima, J.Y.; Takeuchi, K.; Mori, R.; Mizuno, K. Cofilin phosphorylation and actin reorganization activities of testicular protein kinase 2 and its predominant expression in testicular Sertoli cells (2001), J. Biol. Chem., 276, 31449-31458.
[Rosok 1999] Rosok, O.; Pedeutour, F.; Ree, A.H.; Aasheim, H.C. Identification and characterization of TESK2, a novel member of the LIMK/TESK family of protein kinases, predominantly expressed in testis (1999), Genomics, 61, 44-54.
[Clark 1997] Clark, S.E.; Williams, R.W.; Meyerowitz, E.M. The CLAVATA1 gene encodes a putative receptor kinase that controls shoot and floral meristem size in Arabidopsis (1997), Cell, 89, 575-585.
[McCarthy 1998] McCarthy, J.V.; Ni, J.; Dixit, V.M. RIP2 is a novel NF-kappaB-activating and cell death-inducing kinase (1998), J. Biol. Chem., 273, 16968-16975.
[Mott 1996] Mott, H.R.; Carpenter, J.W.; Zhong, S.; Ghosh, S.; Bell, R.M.; Campbell, S.L. The solution structure of the Raf-1 cysteine-rich domain: a novel ras and phospholipid binding site (1996), Proc. Natl. Acad. Sci. USA, 93, 8312-8317.
[Lee 1994b] Lee, J.E.; Beck, T.W.; Brennscheidt, U.; DeGennaro, L.J.; Rapp, U.R. The complete sequence and promoter activity of the human A-raf-1 gene (ARAF1) (1994), Genomics, 20, 43-55.
[Nishida 1988] Nishida, Y.; Hata, M.; Ayaki, T.; Ryo, H.; Yamagata, M.; Shimizu, K.; Nishizuka, Y. Proliferation of both somatic and germ cells is affected in the Drosophila mutants of raf proto-oncogene (1988), EMBO J., 7, 775-781.
[Sun 1999] Sun, X.; Lee, J.; Navas, T.; Baldwin, D.T.; Stewart, T.A.; Dixit, V.M. RIP3, a novel apoptosis-inducing kinase (1999), J. Biol. Chem., 274, 16871-16875.
[Yu 1999] Yu, P.W.; Huang, B.C.; Shen, M.; Quast, J.; Chan, E.; Xu, X.; Nolan, G.P.; Payan, D.G.; Luo, Y. Identification of RIP3, a RIP-like kinase that activates apoptosis and NFkappaB (1999), Curr. Biol., 9, 539-542.
[Watanabe 1995] Watanabe, N.; Broome, M.; Hunter, T. Regulation of the human WEE1Hu CDK tyrosine 15-kinase during the cell cycle (1995), EMBO J., 14, 1878-1891.
[Campbell 1995] Campbell, S.D.; Sprenger, F.; Edgar, B.A.; O'Farrell, P.H. Drosophila Wee1 kinase rescues fission yeast from mitotic catastrophe and phosphorylates Drosophila Cdc2 in vitro (1995), Mol. Biol. Cell, 6, 1333-1347.
[Roskoski 2004] Roskoski, R.Jr. Src protein-tyrosine kinase structure and regulation (2004), Biochem. Biophys. Res. Commun., 324, 1155-1164.
[Piccardoni 2004] Piccardoni, P.; Manarini, S.; Federico, L.; Bagoly, Z.; Pecce, R.; Martelli, N.; Piccoli, A.; Totani, L.; Cerletti, C.; Evangelista, V. SRC-dependent outside-in signalling is a key step in the process of autoregulation of beta2 integrins in polymorphonuclear cells (2004), Biochem. J., 380, 57-65.
[Nore 2003] Nore, B.F.; Mattsson, P.T.; Antonsson, P.; Backesjo, C.M.; Westlund, A.; Lennartsson, J.; Hansson, H.; Low, P.; Ronnstrand, L.; Smith, C.I. Identification of phosphorylation sites within the SH3 domains of Tec family tyrosine kinases (2003), Biochim. Biophys. Acta, 1645, 123-132.
[Chong 2005] Chong, Y.P.; Ia, K.K.; Mulhern, T.D.; Cheng, H.C. Endogenous and synthetic inhibitors of the Src-family protein tyrosine kinases (2005), Biochim. Biophys. Acta, 1754, 210-220.
[Lin 2005b] Lin, X.; Ayrapetov, M.K.; Sun, G. Characterization of the interactions between the active site of a protein tyrosine kinase and a divalent metal activator (2005), BMC Biochem., 6, 25.
[Burlando 2003] Burlando, B.; Magnelli, V.; Panfoli, I.; Berti, E.; Viarengo, A. Ligand-independent tyrosine kinase signalling in RTH 149 trout hepatoma cells: comparison among heavy metals and pro-oxidants (2003), Cell. Physiol. Biochem., 13, 147-154.
[Hollosy 2004] Hollosy, F.; Keri, G. Plant-derived protein tyrosine kinase inhibitors as anticancer agents (2004), Curr. Med. Chem. Anticancer Agents, 4, 173-197.
[Mahabeleshwar 2003a] Mahabeleshwar, G.H.; Kundu, G.C. Tyrosine kinase p56lck regulates cell motility and nuclear factor kappaB-mediated secretion of urokinase type plasminogen activator through tyrosine phosphorylation of IkappaBalpha following hypoxia/reoxygenation (2003), J. Biol. Chem., 278, 52598-52612.
[Meyer 2004] Meyer, A.N.; Gastwirt, R.F.; Schlaepfer, D.D.; Donoghue, D.J. The cytoplasmic tyrosine kinase Pyk2 as a novel effector of fibroblast growth factor receptor 3 activation (2004), J. Biol. Chem., 279, 28450-28457.
[Brdicka 2005] Brdicka, T.; Kadlecek, T.A.; Roose, J.P.; Pastuszak, A.W.; Weiss, A. Intramolecular regulatory switch in ZAP-70: analogy with receptor tyrosine kinases (2005), Mol. Cell. Biol., 25, 4924-4933.
[Zhu 2000] Zhu, H.; Klemic, J.F.; Chang, S.; Bertone, P.; Casamayor, A.; Klemic, K.G.; Smith, D.; Gerstein, M.; Reed, M.A.; Snyder, M. Analysis of yeast protein kinases using protein chips (2000), Nat. Genet., 26, 283-289.
[Merciris 2003] Merciris, P.; Claussen, W.J.; Joiner, C.H.; Giraud, F. Regulation of K-Cl cotransport by Syk and Src protein tyrosine kinases in deoxygenated sickle cells (2003), Pflugers Arch., 446, 232-238.
[Okutani 2006] Okutani, D.; Lodyga, M.; Han, B.; Liu, M. Src protein tyrosine kinase family and acute inflammatory responses (2006), Am. J. Physiol. Lung Cell Mol. Physiol., 291, L129-L141.
[Matsui 2007] Matsui, A.; Okigaki, M.; Amano, K.; Adachi, Y.; Jin, D.; Takai, S.; Yamashita, T.; Kawashima, S.; Kurihara, T.; Miyazaki, M.; Tateishi, K.; Matsunaga, S.; Katsume, A.; Honshou, S.; Takahashi, T.; Matoba, S.; Kusaba, T.; Tatsumi, T.; Matsubara, H. Central role of calcium-dependent tyrosine kinase PYK2 in endothelial nitric oxide synthase-mediated angiogenic response and vascular function (2007), Circulation, 116, 1041-1051.
[Tanos 2006] Tanos, B.; Pendergast, A.M. Abl tyrosine kinase regulates endocytosis of the epidermal growth factor receptor (2006), J. Biol. Chem., 281, 32714-32723.
[Gururajan 2007] Gururajan, M.; Dasu, T.; Shahidain, S.; Jennings, C.D.; Robertson, D.A.; Rangnekar, V.M.; Bondada, S. Spleen tyrosine kinase (Syk), a novel target of curcumin, is required for B lymphoma growth (2007), J. Immunol., 178, 111-121.
[Beacham 2007] Beacham, D.; Ahn, M.; Catterall, W.A.; Scheuer, T. Sites and molecular mechanisms of modulation of Na(V)1.2 channels by Fyn tyrosine kinase (2007), J. Neurosci., 27, 11543-11551.
[Lopez-Herrera 2007] Lopez-Herrera, G.; Berron-Ruiz, L.; Mogica-Martinez, D.; Espinosa-Rosales, F.; Santos-Argumedo, L. Characterization of Brutons tyrosine kinase mutations in Mexican patients with X-linked agammaglobulinemia (2007), Mol. Immunol., 45, 1094-1098.
[Sirvent 2007] Sirvent, A.; Boureux, A.; Simon, V.; Leroy, C.; Roche, S. The tyrosine kinase Abl is required for Src-transforming activity in mouse fibroblasts and human breast cancer cells (2007), Oncogene, 26, 7313-7323.
[Yu 2008] Yu, J.H.; Wang, H.J.; Li, X.R.; Tashiro, S.; Onodera, S.; Ikejima, T. Protein tyrosine kinase, JNK, and ERK involvement in pseudolaric acid B-induced apoptosis of human breast cancer MCF-7 cells (2008), Acta Pharmacol. Sin., 29, 1069-1076.
[Li 2008] Li, C.H.; Zhang, Q.; Teng, B.; Mustafa, S.J.; Huang, J.Y.; Yu, H.G. Src tyrosine kinase alters gating of hyperpolarization-activated HCN4 pacemaker channel through Tyr531 (2008), Am. J. Physiol. Cell Physiol., 294, C355-C362.
[Jeulin 2008] Jeulin, C.; Seltzer, V.; Bailbe, D.; Andreau, K.; Marano, F. EGF mediates calcium-activated chloride channel activation in the human bronchial epithelial cell line 16HBE14o-: involvement of tyrosine kinase p60c-src (2008), Am. J. Physiol. Lung Cell Mol. Physiol., 295, L489-L496.
[Li 2009] Li, M.; Luraghi, P.; Amour, A.; Qian, X.D.; Carter, P.S.; Clark, C.J.; Deakin, A.; Denyer, J.; Hobbs, C.I.; Surby, M.; Patel, V.K.; Schaefer, E.M. Kinetic assay for characterization of spleen tyrosine kinase activity and inhibition with recombinant kinase and crude cell lysates (2009), Anal. Biochem., 384, 56-67.
[Murayama 2008] Murayama, K.; Kato-Murayama, M.; Mishima, C.; Akasaka, R.; Shirouzu, M.; Fukui, Y.; Yokoyama, S. Crystal structure of the Brutons tyrosine kinase PH domain with phosphatidylinositol (2008), Biochem. Biophys. Res. Commun., 377, 23-28.
[Xiong 2008] Xiong, X.; Cui, P.; Hossain, S.; Xu, R.; Warner, B.; Guo, X.; An, X.; Debnath, A.K.; Cowburn, D.; Kotula, L. Allosteric inhibition of the nonMyristoylated c-Abl tyrosine kinase by phosphopeptides derived from Abi1/Hssh3bp1 (2008), Biochim. Biophys. Acta, 1783, 737-747.
[Sirvent 2008] Sirvent, A.; Benistant, C.; Roche, S. Cytoplasmic signalling by the c-Abl tyrosine kinase in normal and cancer cells (2008), Biol. Cell., 100, 617-631.
[Radi 2008] Radi, M.; Crespan, E.; Botta, G.; Falchi, F.; Maga, G.; Manetti, F.; Corradi, V.; Mancini, M.; Santucci, M.A.; Schenone, S.; Botta, M. Discovery and SAR of 1,3,4-thiadiazole derivatives as potent Abl tyrosine kinase inhibitors and cytodifferentiating agents (2008), Bioorg. Med. Chem. Lett., 18, 1207-1211.
[Bardelle 2008] Bardelle, C.; Cross, D.; Davenport, S.; Kettle, J.G.; Ko, E.J.; Leach, A.G.; Mortlock, A.; Read, J.; Roberts, N.J.; Robins, P.; Williams, E.J. Inhibitors of the tyrosine kinase EphB4. Part 1: Structure-based design and optimization of a series of 2,4-bis-anilinopyrimidines (2008), Bioorg. Med. Chem. Lett., 18, 2776-2780.
[Wang 2008] Wang, Y.; Shakespeare, W.C.; Huang, W.S.; Sundaramoorthi, R.; Lentini, S.; Das, S.; Liu, S.; Banda, G.; Wen, D.; Zhu, X.; Xu, Q.; Keats, J.; Wang, F.; Wardwell, S.; Ning, Y.; Snodgrass, J.T.; Broudy, M.I.; Russian, K.; Dalgarno, D.; Clackson, T.; Sawyer, T.K. Novel N9-arenethenyl purines as potent dual Src/Abl tyrosine kinase inhibitors (2008), Bioorg. Med. Chem. Lett., 18, 4907-4912.
[Farmer 2008] Farmer, L.J.; Bemis, G.; Britt, S.D.; Cochran, J.; Connors, M.; Harrington, E.M.; Hoock, T.; Markland, W.; Nanthakumar, S.; Taslimi, P.; Haar, E.T.; Wang, J.; Zhaveri, D.; Salituro, F.G. Discovery and SAR of novel 4-thiazolyl-2-phenylaminopyrimidines as potent inhibitors of spleen tyrosine kinase (SYK) (2008), Bioorg. Med. Chem. Lett., 18, 6231-6235.
[Palmer 2008] Palmer, C.D.; Mutch, B.E.; Workman, S.; McDaid, J.P.; Horwood, N.J.; Foxwell, B.M. Bmx tyrosine kinase regulates TLR4-induced IL-6 production in human macrophages independently of p38 MAPK and NFkappaB activity (2008), Blood, 111, 1781-1788.
[Huang 2008] Huang, Y.; Comiskey, E.O.; Dupree, R.S.; Li, S.; Koleske, A.J.; Burkhardt, J.K. The c-Abl tyrosine kinase regulates actin remodeling at the immune synapse (2008), Blood, 112, 111-119.
[Yin 2008] Yin, H.; Liu, J.; Li, Z.; Berndt, M.C.; Lowell, C.A.; Du, X. Src family tyrosine kinase Lyn mediates VWF/GPIb-IX-induced platelet activation via the cGMP signaling pathway (2008), Blood, 112, 1139-1146.
[Aubele 2008] Aubele, M.; Walch, A.K.; Ludyga, N.; Braselmann, H.; Atkinson, M.J.; Luber, B.; Auer, G.; Tapio, S.; Cooke, T.; Bartlett, J.M. Prognostic value of protein tyrosine kinase 6 (PTK6) for long-term survival of breast cancer patients (2008), Br. J. Cancer, 99, 1089-1095.
[Sun 2008] Sun, C.K.; Man, K.; Ng, K.T.; Ho, J.W.; Lim, Z.X.; Cheng, Q.; Lo, C.M.; Poon, R.T.; Fan, S.T. Proline-rich tyrosine kinase 2 (Pyk2) promotes proliferation and invasiveness of hepatocellular carcinoma cells through c-Src/ERK activation (2008), Carcinogenesis, 29, 2096-2105.
[Shinohara 2008] Shinohara, M.; Koga, T.; Okamoto, K.; Sakaguchi, S.; Arai, K.; Yasuda, H.; Takai, T.; Kodama, T.; Morio, T.; Geha, R.S.; Kitamura, D.; Kurosaki, T.; Ellmeier, W.; Takayanagi, H. Tyrosine kinases Btk and Tec regulate osteoclast differentiation by linking RANK and ITAM signals (2008), Cell, 132, 794-806.
[Perez de Diego 2008] Perez de Diego, R.; Lopez-Granados, E.; Rivera, J.; Ferreira, A.; Fontan, G.; Bravo, J.; Garcia Rodriguez, M.C.; Bolland, S. Naturally occurring Brutons tyrosine kinase mutations have no dominant negative effect in an X-linked agammaglobulinaemia cellular model (2008), Clin. Exp. Immunol., 152, 33-38.
[Lee 2008a] Lee, D.C.; Zheng, J.; She, Y.M.; Jia, Z. Structure of Escherichia coli tyrosine kinase Etk reveals a novel activation mechanism (2008), EMBO J., 27, 1758-1766.
[Ikeda 2008] Ikeda, K.; Nakayama, Y.; Togashi, Y.; Obata, Y.; Kuga, T.; Kasahara, K.; Fukumoto, Y.; Yamaguchi, N. Nuclear localization of Lyn tyrosine kinase mediated by inhibition of its kinase activity (2008), Exp. Cell Res., 314, 3392-3404.
[Tsuda 2008] Tsuda, M.; Tozaki-Saitoh, H.; Masuda, T.; Toyomitsu, E.; Tezuka, T.; Yamamoto, T.; Inoue, K. Lyn tyrosine kinase is required for P2X(4) receptor upregulation and neuropathic pain after peripheral nerve injury (2008), Glia, 56, 50-58.
[Lee 2009a] Lee, Y.G.; Chain, B.M.; Cho, J.Y. Distinct role of spleen tyrosine kinase in the early phosphorylation of inhibitor of kappaBalpha via activation of the phosphoinositide-3-kinase and Akt pathways (2009), Int. J. Biochem. Cell Biol., 41, 811-821.
[Lee 2008b] Lee, K.G.; Xu, S.; Wong, E.T.; Tergaonkar, V.; Lam, K.P. Brutons tyrosine kinase separately regulates NFkappaB p65RelA activation and cytokine interleukin (IL)-10/IL-12 production in TLR9-stimulated B Cells (2008), J. Biol. Chem., 283, 11189-11198.
[Lee 2008c] Lee, S.H.; Kim, T.; Jeong, D.; Kim, N.; Choi, Y. The tec family tyrosine kinase Btk Regulates RANKL-induced osteoclast maturation (2008), J. Biol. Chem., 283, 11526-11534.
[Shimizu 2008] Shimizu, A.; Mammoto, A.; Italiano, J.E.; Pravda, E.; Dudley, A.C.; Ingber, D.E.; Klagsbrun, M. ABL2/ARG tyrosine kinase mediates SEMA3F-induced RhoA inactivation and cytoskeleton collapse in human glioma cells (2008), J. Biol. Chem., 283, 27230-27238.
[Williams 2009] Williams, N.K.; Lucet, I.S.; Klinken, S.P.; Ingley, E.; Rossjohn, J. Crystal structures of the Lyn protein tyrosine kinase domain in its apo- and inhibitor-bound state (2009), J. Biol. Chem., 284, 284-291.
[Agrawal 2008] Agrawal, R.; Carpino, N.; Tsygankov, A. TULA proteins regulate activity of the protein tyrosine kinase Syk (2008), J. Cell. Biochem., 104, 953-964.
[Alvarez 2008] Alvarez, S.E.; Seguin, L.R.; Villarreal, R.S.; Nahmias, C.; Ciuffo, G.M. Involvement of c-Src tyrosine kinase in SHP-1 phosphatase activation by Ang II AT2 receptors in rat fetal tissues (2008), J. Cell. Biochem., 105, 703-711.
[Semaan 2008] Semaan, N.; Alsaleh, G.; Gottenberg, J.E.; Wachsmann, D.; Sibilia, J. Etk/BMX, a Btk family tyrosine kinase, and Mal contribute to the cross-talk between MyD88 and FAK pathways (2008), J. Immunol., 180, 3485-3491.
[Anand 2008] Anand, A.R.; Cucchiarini, M.; Terwilliger, E.F.; Ganju, R.K. The tyrosine kinase Pyk2 mediates lipopolysaccharide-induced IL-8 expression in human endothelial cells (2008), J. Immunol., 180, 5636-5644.
[Jongstra-Bilen 2008] Jongstra-Bilen, J.; Puig Cano, A.; Hasija, M.; Xiao, H.; Smith, C.I.; Cybulsky, M.I. Dual functions of Brutons tyrosine kinase and Tec kinase during Fcgamma receptor-induced signaling and phagocytosis (2008), J. Immunol., 181, 288-298.
[Lin 2008a] Lin, L.G.; Xie, H.; Li, H.L.; Tong, L.J.; Tang, C.P.; Ke, C.Q.; Liu, Q.F.; Lin, L.P.; Geng, M.Y.; Jiang, H.; Zhao, W.M.; Ding, J.; Ye, Y. Naturally occurring homoisoflavonoids function as potent protein tyrosine kinase inhibitors by c-Src-based high-throughput screening (2008), J. Med. Chem., 51, 4419-4429.
[Shani 2009] Shani, V.; Bromberg, Y.; Sperling, O.; Zoref-Shani, E. Involvement of Src Tyrosine Kinases (SFKs) and of Focal Adhesion Kinase (FAK) in the injurious mechanism in rat primary neuronal cultures exposed to chemical ischemia (2009), J. Mol. Neurosci., 37, 50-59.
[Amanchy 2008] Amanchy, R.; Zhong, J.; Molina, H.; Chaerkady, R.; Iwahori, A.; Kalume, D.E.; Gr?nborg, M.; Joore, J.; Cope, L.; Pandey, A. Identification of c-Src tyrosine kinase substrates using mass spectrometry and peptide microarrays (2008), J. Proteome Res., 7, 3900-3910.
[Jelacic 2008] Jelacic, T.M.; Thompson, D.; Hanson, C.; Cmarik, J.L.; Nishigaki, K.; Ruscetti, S. The tyrosine kinase sf-Stk and its downstream signals are required for maintenance of friend spleen focus-forming virus-induced fibroblast transformation (2008), J. Virol., 82, 419-427.
[MacPartlin 2008] MacPartlin, M.; Smith, A.M.; Druker, B.J.; Honigberg, L.A.; Deininger, M.W. Brutons tyrosine kinase is not essential for Bcr-Abl-mediated transformation of lymphoid or myeloid cells (2008), Leukemia, 22, 1354-1360.
[Gianni 2008] Gianni, D.; Bohl, B.; Courtneidge, S.A.; Bokoch, G.M. The involvement of the tyrosine kinase c-Src in the regulation of reactive oxygen species generation mediated by NADPH oxidase-1 (2008), Mol. Biol. Cell, 19, 2984-2994.
[Chaturvedi 2008] Chaturvedi, G.; Arai, K.; Terranova, P.F.; Roby, K.F. The Src tyrosine kinase pathway regulates thecal CYP17 expression and androstenedione secretion (2008), Mol. Cell. Biochem., 318, 191-200.
[Parsa 2008] Parsa, K.V.; Butchar, J.P.; Rajaram, M.V.; Cremer, T.J.; Tridandapani, S. The tyrosine kinase Syk promotes phagocytosis of Francisella through the activation of Erk (2008), Mol. Immunol., 45, 3012-3021.
[Bordeleau 2008] Bordeleau, L.J.; Leclerc, P. Expression of hck-tr, a truncated form of the src-related tyrosine kinase hck, in bovine spermatozoa and testis (2008), Mol. Reprod. Dev., 75, 828-837.
[Tsuruno 2008] Tsuruno, S.; Kawaguchi, S.Y.; Hirano, T. Src-family protein tyrosine kinase negatively regulates cerebellar long-term depression (2008), Neurosci. Res., 61, 329-332.
[Lin 2008b] Lin, J.; Arlinghaus, R. Activated c-Abl tyrosine kinase in malignant solid tumors (2008), Oncogene, 27, 4385-4391.
[Sandilands 2008] Sandilands, E.; Frame, M.C. Endosomal trafficking of Src tyrosine kinase (2008), Trends Cell Biol., 18, 322-329.
[Jedidi 2009] Jedidi, A.; Marty, C.; Oligo, C.; Jeanson-Leh, L.; Ribeil, J.A.; Casadevall, N.; Galy, A.; Vainchenker, W.; Villeval, J.L. Selective reduction of JAK2V617F-dependent cell growth by siRNA/shRNA and its reversal by cytokines (2009), Blood, 114, 1842-1851.
[Pesu 2008] Pesu, M.; Laurence, A.; Kishore, N.; Zwillich, S.H.; Chan, G.; O‘Shea, J.J. Therapeutic targeting of Janus kinases (2008), Immunol. Rev., 223, 132-142.
[Ghoreschi 2009] Ghoreschi, K.; Laurence, A.; OShea, J.J. Janus kinases in immune cell signaling (2009), Immunol. Rev., 228, 273-287.
[Lee 2009b] Lee, W.H.; Liu, F.H.; Lin, J.Y.; Huang, S.Y.; Lin, H.; Liao, W.J.; Huang, H.M. JAK pathway induction of c-Myc critical to IL-5 stimulation of cell proliferation and inhibition of apoptosis (2009), J. Cell. Biochem., 106, 929-936.
[Walz 2008] Walz, C.; Cross, N.C.; Van Etten, R.A.; Reiter, A. Comparison of mutated ABL1 and JAK2 as oncogenes and drug targets in myeloproliferative disorders (2008), Leukemia, 22, 1320-1334.
[Lipka 2008] Lipka, D.B.; Hoffmann, L.S.; Heidel, F.; Markova, B.; Blum, M.C.; Breitenbuecher, F.; Kasper, S.; Kindler, T.; Levine, R.L.; Huber, C.; Fischer, T. LS104, a non-ATP-competitive small-molecule inhibitor of JAK2, is potently inducing apoptosis in JAK2V617F-positive cells (2008), Mol. Cancer Ther., 7, 1176-1184.
[Yamaoka 2009] Yamaoka, K.; Tanaka, Y. Jak inhibitor: possibility and mechanism as a new disease modifying anti-rheumatic drug (2009), Nihon Rinsho Meneki Gakkai Kaishi, 32, 85-91.
[Barua 2009] Barua, D.; Faeder, J.R.; Haugh, J.M. A bipolar clamp mechanism for activation of Jak-family protein tyrosine kinases (2009), PLoS Comput. Biol., 5, e1000364.
[Wilks 2008] Wilks, A.F. The JAK kinases: not just another kinase drug discovery target (2008), Semin. Cell Dev. Biol., 19, 319-328.
[Vainchenker 2008] Vainchenker, W.; Dusa, A.; Constantinescu, S.N. JAKs in pathology: role of Janus kinases in hematopoietic malignancies and immunodeficiencies (2008), Semin. Cell Dev. Biol., 19, 385-393.
[Constantinescu 2008] Constantinescu, S.N.; Girardot, M.; Pecquet, C. Mining for JAK-STAT mutations in cancer (2008), Trends Biochem. Sci., 33, 122-131.
[Li 2010b] Li, L.; Zhou, Y.; Wang, C.; Zhao, Y.L.; Zhang, Z.G.; Fan, D.; Cui, X.B.; Wu, L.L. Src tyrosine kinase regulates angiotensin II-induced protein kinase Czeta activation and proliferation in vascular smooth muscle cells (2010), Peptides, 31, 1159-1164.
[Ko 2010] Ko, H.S.; Lee, Y.; Shin, J.H.; Karuppagounder, S.S.; Gadad, B.S.; Koleske, A.J.; Pletnikova, O.; Troncoso, J.C.; Dawson, V.L.; Dawson, T.M. Phosphorylation by the c-Abl protein tyrosine kinase inhibits parkin's ubiquitination and protective function (2010), Proc. Natl. Acad. Sci. USA, 107, 16691-16696.
[Hari 2013] Hari, S.B.; Perera, B.G.; Ranjitkar, P.; Seeliger, M.A.; Maly, D.J. Conformation-selective inhibitors reveal differences in the activation and phosphate-binding loops of the tyrosine kinases Abl and Src (2013), ACS Chem. Biol., 8, 2734-2743.
[Baldwin 2014] Baldwin, G.S.; Lio, D.S.; Ferrand, A.; Catimel, B.; Shehan, B.P.; Norton, R.S.; Cheng, H.C. Activation of Src family tyrosine kinases by ferric ions (2014), Biochim. Biophys. Acta, 1844, 487-496.
[Ge 2015] Ge, H.; Zhao, M.; Lee, S.; Xu, Z. Mitochondrial Src tyrosine kinase plays a role in the cardioprotective effect of ischemic preconditioning by modulating complex I activity and mitochondrial ROS generation (2015), Free Radic. Res., 49, 1210-1217.
[Toubiana 2015] Toubiana, J.; Rossi, A.L.; Belaidouni, N.; Grimaldi, D.; Pene, F.; Chafey, P.; Comba, B.; Camoin, L.; Bismuth, G.; Claessens, Y.E.; Mira, J.P.; Chiche, J.D. Src-family-tyrosine kinase Lyn is critical for TLR2-mediated NF-kappaB activation through the PI 3-kinase signaling pathway (2015), Innate Immun., 21, 685-697.
[Lin 2013] Lin, Y.L.; Roux, B. Computational analysis of the binding specificity of Gleevec to Abl, c-Kit, Lck, and c-Src tyrosine kinases (2013), J. Am. Chem. Soc., 135, 14741-14753.
[Reuven 2015] Reuven, N.; Adler, J.; Porat, Z.; Polonio-Vallon, T.; Hofmann, T.G.; Shaul, Y. The tyrosine kinase c-Abl promotes homeodomain-interacting protein kinase 2 (HIPK2) accumulation and activation in response to DNA damage (2015), J. Biol. Chem., 290, 16478-16488.
[Montresor 2013] Montresor, A.; Bolomini-Vittori, M.; Toffali, L.; Rossi, B.; Constantin, G.; Laudanna, C. JAK tyrosine kinases promote hierarchical activation of Rho and Rap modules of integrin activation (2013), J. Cell Biol., 203, 1003-1019.
[Tsarouhas 2014] Tsarouhas, V.; Yao, L.; Samakovlis, C. Src kinases and ERK activate distinct responses to Stitcher receptor tyrosine kinase signaling during wound healing in Drosophila (2014), J. Cell Sci., 127, 1829-1839.
[Mizuguchi 2015] Mizuguchi, Y.; Specht, S.; Isse, K.; Sasatomi, E.; Lunz, J.G.; Takizawa, T.; Demetris, A.J. Breast tumor kinase/protein tyrosine kinase 6 (Brk/PTK6) activity in normal and neoplastic biliary epithelia (2015), J. Hepatol., 63, 399-407.
[Nuendel 2013] Nuendel, K.; Busto, P.; Debatis, M.; Marshak-Rothstein, A. The role of Bruton's tyrosine kinase in the development and BCR/TLR-dependent activation of AM14 rheumatoid factor B cells (2013), J. Leukoc. Biol., 94, 865-875.
[De Lucca 2016] De Lucca, G.; Shi, Q.; Liu, Q.; Batt, D.; Beaudoin Bertrand, M.; Rampulla, R.; Mathur, A.; Discenza, L.; DArienzo, C.; Dai, J.; Obermeier, M.; Vickery, R.; Zhang, Y.; Yang, Z.; Marathe, P.; Tebben, A.; Muckelbauer, J.; Chang, C.; Zhang, H.; Gillooly, K.; Small molecule reversible inhibitors of Bruton's tyrosine kinase (BTK): structure-activity relationships leading to the identification of 7-(2-hydroxypropan-2-yl)-4-[2-methyl-3-(4-oxo-3,4-dihydroquinazolin-3-yl)phenyl]-9H-carbazole-1-carboxamide (BMS-935177) (2016), J. Med. Chem., 59, 7915-7935.
[Huang 2015] Huang, Y.; Yoon, M.; Otieno, S.; Lelli, M.; Kriwacki, R. The activity and stability of the intrinsically disordered Cip/Kip protein family are regulated by non-receptor tyrosine kinases (2015), J. Mol. Biol., 427, 371-386.
[Francis 2015] Francis, K.R.; Wei, L.; Yu, S.P. Src tyrosine kinases regulate neuronal differentiation of mouse embryonic stem cells via modulation of voltage-gated sodium channel activity (2015), Neurochem. Res., 40, 674-687.
[Zhang 2014] Zhang, X.; Simerly, C.; Hartnett, C.; Schatten, G.; Smithgall, T.E. Src-family tyrosine kinase activities are essential for differentiation of human embryonic stem cells (2014), Stem Cell Res., 13, 379-389.